The Post-GPI Attachment Protein-3 (P-GAP3) Family (TC 9.B.132)
============================================================

Transporter Classification Database family. Class 9: Incompletely Characterized Transport Systems; subclass 9.B: Putative transport proteins.

Glycosylphosphatidylinositol (GPI) is a complex glycolipid that serves as a membrane anchor for many cell-surface proteins, such as Thy-1 and CD48. GPI-anchored proteins (GPI-APs) play important roles in many biological processes, such as signal transduction and cell-cell interaction, through their association with lipid rafts. Fatty acid remodeling of GPI-APs in the Golgi apparatus is required for their efficient association with lipid rafts, i.e., the unsaturated fatty acid at the sn-2 position of the PI moiety is exchanged for the saturated fatty acid by PGAP2 and PGAP3 (Murakami et al., 2012).